Pathway figure: Plasmatic membrane toll-like receptor expressions in human astrocytomas
Paper: Plasmatic membrane toll-like receptor expressions in human astrocytomas. Isabele Fattori Moretti, et al. PLoS One. 2018;13(6):e0199211. PMC6005538, Fig 6
Text mining of the figure suggests these Homo sapiens genes: TIRAP, PTEN, MYD88

Caption: PTEN alterations may lead to upregulation of TLR signaling pathway and may increase tumor cell proliferation. Loss of PTEN repressor role by its deletion or phosphorylation, as may occur more frequently in classical subtype, may activate downstream TLR canonical pathway through the decreased inhibition over TIRAP. This pathway through TIRAP-PTEN may not be the major mechanism in mesenchymal subtype, and the integrity of PTEN may inhibit TIRAP and then not activate this pathway in proneural subtype.
